# TT2 regulon

Organism: Arabidopsis thaliana
Source: AGRIS AtRegNet

Activated targets (2):
- BAN (AT1G61720), NAD(P)-binding Rossmann-fold superfamily protein: direct, Baudry et al. 2004
- FUS3 (AT3G26790), AP2/B3-like transcriptional factor family protein: direct, Wang et al.

Regulator gene: AT5G35550, Duplicated homeodomain-like superfamily protein
